MBD3L4 (Homo sapiens): relations recorded in Comparative Toxicogenomics Database

MBD3L4 is affected by aflatoxin B1 [PMID 27153756]; cyclosporin A [PMID 27989131]; valproic acid [PMID 29154799].